Data on one enzyme class from the literature (BRENDA) (part 1 of 2)
Reaction: a D-galactosyl-N-acylsphingosine + H2O = D-galactose + a ceramide
Natural substrates and products in Homo sapiens: D-galactosyl-N-acylsphingosine + H2O -> ? [Goda 1987, Kobayashi 1986, Kobayashi 1985, Kato 1982, Ben-Yoseph 1980, Hanada 1979, Ben-Yoseph 1979, Rushton 1975, Besley 1975, Chiao 1979, Wiederschain 1992, Chen 1993, Sakai 1994a, Nagano 1998]
Substrates and products in Homo sapiens: D-galactosyl-N-acylsphingosine + H2O -> D-galactose + N-acylsphingosine [Goda 1987, Kobayashi 1986, Kobayashi 1985, Kato 1982, Ben-Yoseph 1980, Hanada 1979, Ben-Yoseph 1979, Rushton 1975, Besley 1975, Chiao 1979, Wiederschain 1992, Chen 1993, Sakai 1994a, Nagano 1998]; galactocerebroside + H2O -> D-galactose + N-acylceramide [Goda 1987, Kobayashi 1986, Kobayashi 1985, Kato 1982, Ben-Yoseph 1980, Hanada 1979, Ben-Yoseph 1979, Rushton 1975, Besley 1975, Chiao 1979, Wiederschain 1992, Chen 1993, Sakai 1994a, Nagano 1998]; lactosylsphingosine + H2O -> lactose + sphingosine [Goda 1987, Ben-Yoseph 1979, Rushton 1975]; psychosine + H2O -> D-galactose + sphingosine [Goda 1987, Chen 1993]; 4-methylumbelliferyl beta-galactoside + H2O -> methylumbelliferone + beta-D-galactose [Ben-Yoseph 1980, Ben-Yoseph 1979, Rushton 1975, Besley 1975, Chiao 1979, Chen 1993]; galactosylceramide + H2O -> D-galactose + N-acylceramide [Hanada 1979, Ben-Yoseph 1979, Rushton 1975, Chen 1993, Sakai 1994a, Nagano 1998]; GM1 ganglioside + H2O -> D-galactose + N-acylceramide [Rushton 1975, Sakai 1994a]; 6-hexadecanoylamino-4-methylumbelliferyl-beta-D-galactopyranoside + H2O -> 6-hexadecanoylamino-4-methylumbelliferone + beta-D-galactopyranose (fluorogenic substrate) [Wiederschain 1992]; 6-hexadecanoylamino-4-methylumbelliferyl-beta-D-galactopyranoside + H2O -> 6-hexadecanoylamino-4-methylumbelliferone + beta-D-galactopyranose [Sakai 1994a]; 4-methylumbelliferyl-beta-D-galactopyranoside + H2O -> 4-methylumbelliferone + beta-D-galactopyranose (pH 4.0, 30 min, 37°C) [Martino 2009]
Activators (+) in Homo sapiens: Activator protein (purified from normal spleen) [Goda 1987]; cholate [Goda 1987]; phosphatidylcholine (from 0.02 mg to 0.1 mg) [Goda 1987]; phosphatidylinositol (from 0.02 mg to 0.05 mg) [Goda 1987]; phosphatidylserine (at 0.02 mg) [Goda 1987]; taurocholate [Goda 1987, Kobayashi 1986, Rushton 1975]; phosphatidylserine (in absence of sodium taurocholate) [Hanada 1979]; Triton X-100 [Rushton 1975]; taurocholate (in combination with oleic acid) [Wiederschain 1992]
Inhibitors (-) in Homo sapiens: D-galactose [Rushton 1975]; lactose [Rushton 1975]; taurocholate (high concentrations, above 0.3% w/v) [Rushton 1975]; galactonyl hydrazide [Chiao 1979]; N-(6-aminohexyl)-D-galactonamide [Chiao 1979]; 6-hexadecanoylamino-4-methylbelliferyl-beta-D-galactopyranoside (competitive) [Wiederschain 1992]
KM in Homo sapiens: 0.11 mM for galactosylsphingosine (without taurocholate) [Goda 1987]; 0.67 mM for galactosylsphingosine (with taurocholate) [Goda 1987]; 0.1 mM for galactosylceramide (taurocholate activated) [Hanada 1979]; 0.2 mM for galactosylceramide (phosphatidylserine activated) [Hanada 1979]; 0.02 mM for galactosylceramide (normal enzyme) [Ben-Yoseph 1979]; 0.165 mM for galactosylceramide (mutant enzyme) [Ben-Yoseph 1979]; 0.03 mM for 6-hexadecanoylamino-4-methylbelliferyl-beta-D-galactopyranoside (taurocholate and oleic acid activated, in leukocytes) [Wiederschain 1992]; 0.04 mM for 6-hexadecanoylamino-4-methylbelliferyl-beta-D-galactopyranoside (taurocholate and oleic acid activated, in fibroblasts) [Wiederschain 1992]; 0.005 mM for galactocerebroside (taurocholate system) [Sakai 1994a]; 0.017 mM for 6-hexadecanoylamino-4-methylbelliferyl-beta-D-galactopyranoside (cholate system) [Sakai 1994a]; 0.025 mM for galactocerebroside (cholate system) [Sakai 1994a]; 0.045 mM for 6-hexadecanoylamino-4-methylbelliferyl-beta-D-galactopyranoside (taurocholate system) [Sakai 1994a]; 0.47 mM for 4-methylumbelliferyl-beta-D-galactopyranoside [Martino 2009]
Specific activity in Homo sapiens: 0.12 µmol/min/mg [Ben-Yoseph 1979]; electrospray ionization mass spectrometry for assay, detection limits are comparable to those from assays using radioactive labels [Zhou 2001]; 0.14 mU/mg, from Krabbe fibroblasts [Martino 2009]; 0.31 mU/mg [Martino 2009]; 0.884 mU/mg, from Krabbe lymphocytes [Martino 2009]; 1.65 mU/mg, neural presursor cells, after transduction with lentiviral GALC vectors [Martino 2009]; 3.2 mU/mg, monocytic U937 cells, after transduction with lentiviral GALC vector [Martino 2009]; 4.32 mU/mg, from healthy fibroblasts [Martino 2009]; 5.24 mU/mg, from healthy lymphocytes [Martino 2009]
Function in Homo sapiens: physiological function (lysosomal galactocerebrosidase GALC, which is defective in globoid cell leukodystrophy, is involved in the maintenance of a functional hematopoietic stem/progenitor cell niche by contributing to the control of the intracellular content of key sphingolipids. Both insufficient and supraphysiologic GALC activity by inherited genetic deficiency or forced gene expression in patients' cells and in the disease model induce alterations of the intracellular content of the bioactive GALC downstream products ceramide and sphingosine, and thus affect hematopoietic stem/progenitor cell survival and function and the functionality of the stem cell niche) [Visigalli 2010]; malfunction (Krabbe disease (globoid cell leukodystrophy) is an often fatal lysosomal storage disease caused by the deficiency of the enzyme galactocerebrosidase, resulting in the loss of the myelin sheath in the central nervous system) [Liao 2017]; malfunction (Krabbe's disease, or globoid leukodystrophy, is an autosomal recessive disorder caused by a deficiency of galactocerebrosidase activity. Several variants in confirmed patients are identified by newborn screening for Krabbe's disease. In some cases, polymorphisms is seen in cis with these variants. These variants are expressed in COS1 cells, and the GALC activity measured is compared with known mutations and normal sequence. In some cases, the presence of polymorphisms on the same copy of the gene as a mutation results in very low galactocerebrosidase activity) [Saavedra-Matiz 2016]; malfunction (Krabbe disease is a lysosomal storage disease caused by the deficiency of the lysosomal enzyme beta-galactocerebrosidase, resulting in severe neurological manifestations related to demyelination secondary to elevated galactosylsphingosine (psychosine) with its subsequent cytotoxicity) [Jang 2016]; malfunction (Krabbe's disease is a degenerative lysosomal storage disease resulting from deficiency of bgalactocerebrosidase activity. Over 100 mutations are known to cause the disease, and these usually occur in compound heterozygote patterns. In affected patients, nonsense mutations leading to a nonfunctional enzyme are often found associated with other mutations) [Luddi 2016]
Localisation in Homo sapiens: lysosome [Zhou 2001, Martino 2009, Visigalli 2010, Jang 2016]
Source tissue in Homo sapiens: brain [Goda 1987, Kato 1982, Ben-Yoseph 1980, Hanada 1979, Wiederschain 1992, Chen 1993]; skin fibroblast (in culture) [Goda 1987, Kobayashi 1985, Besley 1975, Wiederschain 1992, Sakai 1994a]; liver [Kobayashi 1986, Kato 1982, Ben-Yoseph 1980, Ben-Yoseph 1979]; placenta [Kobayashi 1986, Chen 1993]; leukocyte [Kato 1982, Wiederschain 1992, Sakai 1994a, Sakai 1994b]; skin fibroblast (Lesch-Nyhan cells) [Rushton 1975]; spleen [Chiao 1979]; urine [Chen 1993]; skin fibroblast [Nagano 1998, Zhou 2001]; blood level of activity in umbilical cord blood is comparable ro that in adult blood [deGasperi 2000]; fibroblast [Martino 2009]; lymphocyte [Martino 2009, Liao 2017]; neural stem cell (precursor cell) [Martino 2009]; U-937 cell [Martino 2009, Visigalli 2010]; hematopoietic stem cell [Visigalli 2010]; fibroblast (from patients bearing nonsense mutations) [Luddi 2016]
Post-translational modification in Homo sapiens: glycoprotein [Sakai 1994a]
Subunits in Homo sapiens: dimer (2 * 125000, aggregation from monomer to dimer, from dimer to tetramer or hexamer, SDS-PAGE) [Ben-Yoseph 1980]; hexamer (6 * 125000, active form in vivo, SDS-PAGE) [Ben-Yoseph 1980]; monomer (1 * 125000, aggregation from monomer to dimer, from dimer to tetramer or hexamer, SDS-PAGE) [Ben-Yoseph 1980]; tetramer (4 * 125000, aggregation from monomer to dimer, from dimer to tetramer or hexamer, SDS-PAGE) [Ben-Yoseph 1980]
Molecular weight in Homo sapiens: 121000 Da (gel filtration, monomer) [Ben-Yoseph 1980]; 125000 Da (1 * 125000, aggregation from monomer to dimer, from dimer to tetramer or hexamer, SDS-PAGE) [Ben-Yoseph 1980]; 125000 Da (2 * 125000, aggregation from monomer to dimer, from dimer to tetramer or hexamer, SDS-PAGE) [Ben-Yoseph 1980]; 125000 Da (4 * 125000, aggregation from monomer to dimer, from dimer to tetramer or hexamer, SDS-PAGE) [Ben-Yoseph 1980]; 125000 Da (6 * 125000, active form in vivo, SDS-PAGE) [Ben-Yoseph 1980]; 760000 Da (gel filtration, hexamer) [Ben-Yoseph 1980]; 750000 Da (gel filtration, SDS-PAGE, mutant and normal protein) [Ben-Yoseph 1979]; 30000 Da (gel filtration, SDS-PAGE, N-terminal sequencing) [Chen 1993, Sakai 1994a, Nagano 1998]; 50000 Da (urine, gel filtration, SDS-PAGE, N-terminal sequencing) [Chen 1993, Sakai 1994a]; 80000 Da (brain, placenta, gel filtration, SDS-PAGE, N-terminal sequencing) [Chen 1993]; 70000 Da (gel filtration, SDS-PAGE, N-terminal sequencing) [Sakai 1994a]; 77000 Da (amino acid analysis) [Sakai 1994a]; 90000 Da (gel filtration, SDS-PAGE, N-terminal sequencing) [Sakai 1994a]; 80000 Da (recombinant protein) [Nagano 1998]; 640000 Da (gel filtration chromatography) [Martino 2009]
pH optimum in Homo sapiens: 3.75 (without taurocholate) [Goda 1987]; 5.4 (with taurocholate) [Goda 1987]; 4.2 (taurocholate activated) [Hanada 1979, Sakai 1994a]; 4.7 (phosphatidylserine activated) [Hanada 1979]; 4.4 [Rushton 1975]; 4.5 (taurocholate and oleic acid activated) [Wiederschain 1992]; 4.4 (6-hexadecanoylamino-4-methylbelliferyl-beta-D-galactopyranoside, cholate system) [Sakai 1994a]; 4.6 (galactocerebroside, cholate system) [Sakai 1994a]; 5.2 (6-hexadecanoylamino-4-methylbelliferyl-beta-D-galactopyranoside, cholate system) [Sakai 1994a]; 4 (37°C) [Martino 2009]
pH range in Homo sapiens: 3.5-6 [Hanada 1979]; 3.5-5.3 (pH 3.5: about 10% of maximal activity, pH 5.3: about 40% of maximal activity) [Rushton 1975]; 2.5-5.5 [Martino 2009]
Temperature optimum in Homo sapiens: 37 °C (assay at) [Hanada 1979]; 37 °C (pH 4.0) [Martino 2009]
Thermal stability in Homo sapiens: 52 °C (4 min, 50% loss of activity, mutant enzyme) [Ben-Yoseph 1979]; 52 °C (35 min, 50% loss of activity, normal enzyme) [Ben-Yoseph 1979]; 54 °C (10 min, 45% inactivation) [Rushton 1975]
Stability in Homo sapiens: urea, 50% loss of activity of the mutant enzyme at 1.3 M urea, 50% loss of activity of the normal enzyme at 5.6 M urea [Ben-Yoseph 1979]; bovine serum albumin for stabilization [Sakai 1994a]
Cloning in Homo sapiens: nonsense mutation in Krabbe disease [Sakai 1994b]; expression in CHO cells [Nagano 1998]; expression in lentiviral GALC vectors [Martino 2009]; Newborn screening for Krabbe's disease, several variants in confirmed patients are identified. In some cases, polymorphisms is seen in cis with these variants. These variants are expressed in COS1 cells [Saavedra-Matiz 2016]; a specific neurologically relevant murine cell-line (145M-Twi) is modified to express common human hGALC-G270D mutant [Jang 2016]
Purification in Homo sapiens: to homogeneity, Krabbe disease [Ben-Yoseph 1980]; partially [Hanada 1979]
Application in Homo sapiens: medicine (enzyme deficiency in globoid cell leucodystrophy or Krabbe disease) [Goda 1987, Kobayashi 1986, Kobayashi 1985, Ben-Yoseph 1980, Ben-Yoseph 1979, Besley 1975, Sakai 1994b]; medicine (enzymatic diagnosis) [Wiederschain 1992]; medicine (electrospray mass spectrometry combined with the use of biotinylated substrate conjugates and bioaffinity purification represents a new approach for the diagnosis of lysosomal storage disease, Krabbe disease) [Zhou 2001]; medicine (diagnosis of Krabbe disease) [Martino 2009]; medicine (lysosomal galactocerebrosidase GALC, which is defective in globoid cell leukodystrophy, is involved in the maintenance of a functional hematopoietic stem/progenitor cell niche by contributing to the control of the intracellular content of key sphingolipids. Both insufficient and supraphysiologic GALC activity by inherited genetic deficiency or forced gene expression in patients' cells and in the disease model induce alterations of the intracellular content of the bioactive GALC downstream products ceramide and sphingosine, and thus affect hematopoietic stem/progenitor cell survival and function and the functionality of the stem cell niche) [Visigalli 2010]; diagnostics (an assay is developed that can measure small amounts of residual galactosylcerebrosidase activity in leukocytes with high accuracy and can contribute, along with genotyping, biomarker analysis, and neurological imaging, a better plan for post-newborn screening follow-up for Krabbe disease) [Liao 2017]; drug development (enhancers of beta-galactocerebrosidase are identified as potential small molecules therapies for Krabbe's disease) [Jang 2016]; medicine (enhancers of beta-galactocerebrosidase are identified as potential small molecules therapies for Krabbe Disease) [Jang 2016]; medicine (incubation of human fibroblasts from patients bearing nonsense mutations with PTC124 (premature termination codon, a well-characterized compound known to induce ribosomal read-through) and NMDI1 (nonsense-mediated mRNA decay inhibitor 1) increases the levels of mRNA and rescues galactocerebrosidase enzymatic activity in a dose-dependent manner. The low but sustained expression of beta-galactocerebrosidase in oligodendrocytes is sufficient to improve the morphology of the differentiated cells. The in vitro approach provides the basis for further investigation of ribosomal read-through as an alternative therapeutic strategy to ameliorate the quality of life in selected Krabbe's disease patients) [Luddi 2016]
Natural substrates and products in Mus musculus: D-galactosyl-N-acylsphingosine + H2O -> ? [Kobayashi 1986, Rushton 1975, Wiederschain 1992]; D-galactosylceramide + H2O -> D-galactose + ceramide [Luddi 2005]; D-galactosylsphingoside + H2O -> D-galactose + sphingosine (i.e. psychosine) [Luddi 2005]; the enzyme is required for normal sperm maturation and function, enzyme deficiency leads to degeneration of oligodendrocytes, severe demyelination, and causes sperm abnormalities in the mouse model of human globoid cell leukodystrophy or Krabbe disease, mutant twitcher mice show reduced size of testis and sperm acrosomal membrane which is redundant, detached from the nucleus and folded over [Luddi 2005]; D-galactosyl-N-acylsphingosine + H2O -> D-galactose + N-acylsphingosine [Lee 2007, Zhang 2008]
Substrates and products in Mus musculus: D-galactosyl-N-acylsphingosine + H2O -> D-galactose + N-acylsphingosine [Kobayashi 1986, Rushton 1975, Wiederschain 1992]; galactocerebroside + H2O -> D-galactose + N-acylceramide [Kobayashi 1986, Rushton 1975, Wiederschain 1992]; 4-methylumbelliferyl beta-galactoside + H2O -> methylumbelliferone + beta-D-galactose [Rushton 1975]; galactosylceramide + H2O -> D-galactose + N-acylceramide [Rushton 1975]; GM1 ganglioside + H2O -> D-galactose + N-acylceramide [Rushton 1975]; lactosylsphingosine + H2O -> lactose + sphingosine [Rushton 1975]; 6-hexadecanoylamino-4-methylumbelliferyl-beta-D-galactopyranoside + H2O -> 6-hexadecanoylamino-4-methylumbelliferone + beta-D-galactopyranose (fluorogenic substrate) [Wiederschain 1992]; 5-bromo-3-chloro-beta-galactopyranoside + H2O -> ? [Dolcetta 2004]; D-galactosyl-alkyl-acyl-glycerol + H2O -> ? (a precursor of the seminolipid) [Luddi 2005]; psychosine + H2O -> D-galactose + sphingosine (galactosylsphingosine) [Lee 2007, Zhang 2008]; 4-methylumbelliferyl-beta-D-galactopyranoside + H2O -> 4-methylumbelliferone + beta-D-galactopyranose (pH 4.0, 30 min, 37°C) [Martino 2009]
Metals and ions in Mus musculus: Cl- (activating) [Rushton 1975]
Activators (+) in Mus musculus: taurocholate [Kobayashi 1986, Rushton 1975]; Triton X-100 [Rushton 1975]; taurocholate (in combination with oleic acid) [Wiederschain 1992]
Inhibitors (-) in Mus musculus: D-galactose [Rushton 1975]; lactose [Rushton 1975]; taurocholate (high concentrations, above 0.3% w/v) [Rushton 1975]; 6-hexadecanoylamino-4-methylbelliferyl-beta-D-galactopyranoside (competitive) [Wiederschain 1992]
KM in Mus musculus: 0.15 mM for 6-hexadecanoylamino-4-methylbelliferyl-beta-D-galactopyranoside (taurocholate and oleic acid activated) [Wiederschain 1992]; 0.47 mM for 4-methylumbelliferyl-beta-D-galactopyranoside [Martino 2009]
Specific activity in Mus musculus: economical and fast histochemical way to distinguish neural cells expressing galactocerebrosidase from thoses that are deficient, using 5Br-3Cl-beta-galactopiranoside in the presence of taurodeoxycholic and oleic acids [Dolcetta 2004]; 0.000008 µmol/min/mg (GALC enzyme activity in the posterior part of the brain of single intracerebroventricular-GALC injected mice) [Lee 2007]; 0.0000087 µmol/min/mg (GALC enzyme activity in the anterior part of the brain of single intracerebroventricular-GALC injected mice) [Lee 2007]; distribution of recombinant GALC activity in COS-7 cells: GALC-MH, 41.2% activity in cell extract, 58.8% released into cell culture medium, GALC-TMH, 27.5% to 72.5% [Zhang 2008]; 70 µmol/min/mg (with plasmid encoding GALC-TMH transfected 293T cell, GALC units per mg of cell extract) [Zhang 2008]; 120 µmol/min/mg (with plasmid encoding GALC-MH transfected 293T cell, GALC units per mg of cell extract) [Zhang 2008]; 130 µmol/min/mg (with plasmid encoding unmodified GALC transfected 293T cell, GALC units per mg of cell extract) [Zhang 2008]; 0.31 mU/mg [Martino 2009]; 0.6 mU/mg for hematopoetic stem cells, after transduction with lentiviral GALC vector [Martino 2009]; 0.65 mU/mg for hematopoetic stem cells from wild-type mice [Martino 2009]; 2.33 mU/mg for neural precursor cells, after transduction with lentiviral GALC vector [Martino 2009]
Function in Mus musculus: physiological function (lysosomal galactocerebrosidase GALC is involved in the maintenance of a functional hematopoietic stem/progenitor cell niche by contributing to the control of the intracellular content of key sphingolipids. Both insufficient and supraphysiologic GALC activity by inherited genetic deficiency or forced gene expression induce alterations of the intracellular content of the bioactive GALC downstream products ceramide and sphingosine, and thus affect hematopoietic stem/progenitor cell survival and function and the functionality of the stem cell niche) [Visigalli 2010]; malfunction (heterozygote galactocerebrosidase mutants have reduced remyelination and impaired myelin debris clearance following demyelinating injury) [Scott-Hewitt 2017]; malfunction (Krabbe's disease is a degenerative lysosomal storage disease resulting from deficiency of galactocerebrosidase activity. Over 100 mutations are known to cause the disease, and these usually occur in compound heterozygote patterns. In affected patients, nonsense mutations leading to a nonfunctional enzyme are often found associated with other mutations) [Luddi 2016]
Localisation in Mus musculus: lysosome [Luddi 2005, Lee 2007, Zhang 2008, Martino 2009, Visigalli 2010]
Source tissue in Mus musculus: liver [Kobayashi 1986]; skin fibroblast (LMTK-cells) [Rushton 1975]; kidney [Wiederschain 1992]; skin fibroblast (in culture) [Wiederschain 1992]; brain [Dolcetta 2004, Lee 2007, Zhang 2008]; neuron (hippocampal pyramidal neuron, cerebellar neuron) [Dolcetta 2004]; spermatozoon [Luddi 2005]; testis [Luddi 2005]; myelin sheath [Zhang 2008]; hematopoietic stem cell [Martino 2009, Visigalli 2010]; neural stem cell (precursor cell) [Martino 2009]
Variants in Mus musculus: GALCdelta-MH (mutant containing a C-terminal myc-tag and six His residues with the last 11 amino acids at the C-terminus of GALC deleted) [Zhang 2008]; E114K (residue in TIM barrel, mutation is likely to result in severe misfolding, crystallization data) [Deane 2011]; E215K (residue is exposed on the surface of the TIM barrel, mutation confers an opposite charge on the same face as the substrate-binding pocket, crystallization data) [Deane 2011]; G537R (resiude in lectin domain, mutation is likely to result in severe misfolding, crystallization data) [Deane 2011]; L364R (resiude in beta-sandwich, mutation is likely to result in severe misfolding, crystallization data) [Deane 2011]; L629R (resiude in lectin domain, mutation is likely to result in severe misfolding, crystallization data) [Deane 2011]; S257F (resiude in TIM barrel, mutation is likely to result in severe misfolding, crystallization data) [Deane 2011]; W410G (resiude in beta-sandwich, mutation is likely to result in severe misfolding, crystallization data) [Deane 2011]; W339X (the twitcher mouse is a naturally occurring model of Krabbe's disease, containing in beta-galactocerebrosidase a premature stop codon, W339X) [Luddi 2016]
Molecular weight in Mus musculus: 80000 Da (determined by SDS-PAGE and Western Blot analysis) [Zhang 2008]
pH optimum in Mus musculus: 4.1 [Rushton 1975]; 4.5 (taurocholate and oleic acid activated) [Wiederschain 1992]; 4.2 [Zhang 2008]; 4 (37°C) [Martino 2009]
pH range in Mus musculus: 3.5-5.3 (pH 3.5: about 10% of maximal activity, pH 5.3: about 40% of maximal activity) [Rushton 1975]; 2.5-5.5 [Martino 2009]
Temperature optimum in Mus musculus: 37 °C (GALC substrate cleavage assay) [Lee 2007]; 37 °C (pH 4.0) [Martino 2009]
Thermal stability in Mus musculus: 54 °C (20 min, 45% inactivation) [Rushton 1975]
Crystal structure in Mus musculus: crystal structures of GALC and the GALC-D-galactose product complex, to 2.1 and 2.4 A resolution, respectively. The overall fold comprises a central triosephosphate isomerase barrel, a beta-sandwich domain, and a lectin domain. The overall fold of GALC is unchanged upon galactose binding, the core of the binding pocket being formed by the long loops on the C-terminal face of the TIM barrel. Loops from both the beta-sandwich and lectin domains also contribute to the substrate-binding pocket, and mutations involved in Krabbe's disease are widely distributed throughout the protein [Deane 2011]
Cloning in Mus musculus: expression vectors for different fusion-proteins are constructed: GALC, unmodified enzyme, GALC-MH: fusion protein containing a C-terminal myc-tag and six His residues, GALC-TMH: fusion protein containing in addition a Tat-PTD, the protein transduction domain derived from the HIV-1 Tat protein [Zhang 2008]; exression in lentiviral GALC vectors [Martino 2009]
Purification in Mus musculus: partially [Kobayashi 1986]
Application in Mus musculus: medicine (twitcher mouse, a model for globoid cell leucodystrophy) [Kobayashi 1986]; medicine (enzymatic diagnosis) [Wiederschain 1992]; medicine (economical and fast histochemical way to distinguish neural cells expressing galactocerebrosidase from thoses that are deficient. This method enables the assessment of enzyme activity in virally-transduced cells as well as the biodistribution of galactocerebrosidase activity in Twitcher mice under gene or cell therapy) [Dolcetta 2004]; medicine (globoid cell leukodystrophy, GLD or Krabbe disease, is caused by loss-of-fuction mutations in the GALC gene, injection of GALC improves the survival of the mouse model of GLD) [Lee 2007]; medicine (findings could lead to an improved therapy for globoid cell leukodystrophy, GLD, or Krabbe disease) [Zhang 2008]; medicine (diagnosis of Krabbe disease) [Martino 2009]; medicine (mutations involved in Krabbe's disease are widely distributed throughout the protein. Mutations that are likely to result in severe misfolding include E114K and S257F in the TIM barrel, L364R and W410G in the beta-sandwich domain, and G537R and L629R in the lectin domain. Mutation E215K is exposed on the surface of the TIM barrel. The mutation confers an opposite charge on the same face as the substrate-binding pocket suggesting that the mechanism of disease for this mutation will involve the perturbation of a binding face for an activating factor. Residue P302 that is found on the surface of GALC very close to the substrate-binding pocket is mutated to arginine in Krabbe's disease. The beta-sandwich domain of a long loop forms an integral part of the substrate-binding site. R380 at the tip of this loop directly binds the galactose molecule in the active site, its mutation to tryptophan or leucine leads to severe infantile Krabbe's disease) [Deane 2011]

Enzyme: EC 3.2.1.46: galactosylceramidase.
Class: Hydrolases > Glycosylases > Glycosidases, i.e. enzymes that hydrolyse O- and S-glycosyl compounds
Synonyms: beta-galactocerebrosidase, beta-galactosylceramidase, ceramidase, galacatosyl-, ceramide galactosidase, cerebroside beta-galactosidase, cerebroside galactosidase, galactoceramidase, galactocerebrosidase, galactocerebroside beta-galactosidase, galactocerebroside galactosidase, galactocerebroside-beta-D-galactosidase, Galactosylceramidase, galactosylceramidase I, galactosylceramide beta-galactosidase, galactosylcerebrosidase, GALC, galcerase, GM1 ganglioside beta-galactosidase, lactosylceramidase, lactosylceramidase I
KEGG pathways: Sphingolipid metabolism
Protein in Homo sapiens: studied in [Goda 1987, Kobayashi 1986, Kobayashi 1985, Kato 1982, Hanada 1979, Chiao 1979, Wiederschain 1992, Chen 1993, Sakai 1994b, Nagano 1998, deGasperi 2000, Zhou 2001, Martino 2009, Visigalli 2010]; normal enzyme; mutant enzyme /Krabbe disease [Ben-Yoseph 1980]; mutant enzyme /Krabbe disease [Ben-Yoseph 1979, Besley 1975, Sakai 1994a]; Lesch-Nyhan cells [Rushton 1975]; GALC (P54803) [Liao 2017, Saavedra-Matiz 2016, Jang 2016, Luddi 2016]
Names used in Homo sapiens: GM1 ganglioside beta-galactosidase (similar enzyme, hydrolyzes galactosylceramide in presence of sodium cholate) [Kobayashi 1985]; beta-galactocerebrosidase [Martino 2009]; GALC [Liao 2017]
Protein in Mus musculus: twitcher mouse [Kobayashi 1986, Wiederschain 1992, Lee 2007]; LMTK-cells [Rushton 1975]; studied in [Dolcetta 2004, Luddi 2005, Zhang 2008, Visigalli 2010]; twi +/i C57BL6 mice and wild-type mice [Martino 2009]; Galc (P54818) [Deane 2011, Scott-Hewitt 2017, Luddi 2016]
Names used in Mus musculus: GALC [Luddi 2005, Lee 2007, Zhang 2008]; galactocerebrosidase [Lee 2007, Zhang 2008]; Galactosylceramidase [Lee 2007, Zhang 2008]; beta-galactocerebrosidase [Martino 2009]

References:
[Goda 1987] Goda, S.; Kobayashi, T.; Goto, I. Hydrolysis of galactosylsphingosine and lactosylsphingosine by beta-galactosidases in human brain and cultured fibroblasts (1987), Biochim. Biophys. Acta, 920, 259-265.
[Kobayashi 1986] Kobayashi, T.; Shinnoh, N.; Kuroiwa, Y. Metabolism of galactosylceramide in the twitcher mouse, an animal model of human globoid cell leukodystrophy (1986), Biochim. Biophys. Acta, 879, 215-220.
[Kobayashi 1985] Kobayashi, T.; Shinnoh, N.; Goto, I.; Kuroiwa, Y. Hydrolysis of galactosylceramide is catalyzed by two genetically distinct acid beta-galactosidases (1985), J. Biol. Chem., 260, 14982-14987.
[Kato 1982] Kato, T.; Suzuki, Y. Enzymatic determination of galactosylceramide galactosidase in tissues by NAD cycling (1982), Anal. Biochem., 126, 44-51.
[Ben-Yoseph 1980] Ben-Yoseph, Y.; Hungerford, M.; Nadler, H.L. The interrelations between high- and low-molecular weight forms of normal and mutant (Krabbe-disease) galactocerebrosidase (1980), Biochem. J., 189, 9-15.
[Hanada 1979] Hanada, E.; Suzuki, K. Activation of human brain galactosylceramidase by phosphatidylserine (1979), Biochim. Biophys. Acta, 575, 410-420.
[Ben-Yoseph 1979] Ben-Yoseph, Y.; Hungerford, M.; Nadler, H.L. Galactosylceramide beta-galactosidase in Krabbe disease: partial purification and characterization of the mutant enzyme (1979), Arch. Biochem. Biophys., 196, 93-101.
[Rushton 1975] Rushton, A.R.; Dawson, G. Glycosphinoglipid beta-galactosidases of cultured mammalian cells. Characterization of the enzymes from mouse cell line lmtk and human Lesch-Nyhan fibroblasts (1975), Biochim. Biophys. Acta, 388, 92-105.
[Besley 1975] Besley, G.T.N. Isoelectric focusing of galactosylceramide beta-galactosylceramide beta-galactosidase in cultured skin fibroblasts of patients with Krabbes globoid-cell leucodystrophy (1975), Biochem. Soc. Trans., 3, 241-244.
[Chiao 1979] Chiao, Y.B.; Moffitt, K.; Smallwood, Y.; Glew, R.H. Glyconamides as inhibitors of human beta-glucosidases and beta-galactosidases (1979), Arch. Biochem. Biophys., 192, 1-9.
[Wiederschain 1992] Wiederschain, G.; Raghavan, S.; Kolodny, E. Characterization of 6-hexadecanoylamino-4-methylumbelliferyl-beta-D-galactopyranoside as fluorogenic substrate of galactocerebrosidase for the diagnosis of Krabbe disease (1992), Clin. Chim. Acta, 205, 87-96.
[Chen 1993] Chen, Y.Q.; Wenger, D.A. Galactocerebrosidase from human urine: purification and partial characterization (1993), Biochim. Biophys. Acta, 1170, 53-61.
[Sakai 1994a] Sakai, N.; Inui, K.; Midorikawa, M.; Okuno, Y.; Ueda, S.; Iwamatsu, A.; Okada, S. Purification and characterization of galactocerebrosidase from human lymphocytes (1994), J. Biochem., 116, 615-620.
[Sakai 1994b] Sakai, N.; Inui, K.; Fujii, N.; Fukushima, H.; Nishimoto, J.; Yanagihara, I.; Isegawa, Y.; Iwamatsu, A.; Okada, S. Krabbe disease: isolation and characterization of a full-length cDNA for human galactocerebrosidase (1994), Biochem. Biophys. Res. Commun., 198, 485-491.
[Nagano 1998] Nagano, S.; Yamada, T.; Shinnoh, N.; Furuya, H.; Taniwaki, T.; Kira, J. Expression and processing of recombinant human galactosylceramidase (1998), Clin. Chim. Acta, 276, 53-61.
[deGasperi 2000] deGasperi, R.; Raghavan, S.S.; Sosa, M.G.; Kolodny, E.H.; Carrier, C.; Rubenstein, P.; Peters, C.; Wagner, J.; Kurtzberg, J.; Krivit, W. Measurements from normal umbilical cord blood of four lysosomal enzymatic activities: alpha-L-iduronidase (Hurler), galactocerebrosidase (globoid cell leukodystrophy), arylsulfatase A (metachromatic leukodystrophy), arylsulfatase B (Maroteaux-Lamy) (2000), Bone Marrow Transplant., 25, 541-544.
[Zhou 2001] Zhou, X.; Turecek, F.; Scott, C.R.; Gelb, M.H. Quantification of cellular acid sphingomyelinase and galactocerebroside beta-galactosidase activities by electrospray ionization mass spectrometry (2001), Clin. Chem., 47, 874-881.
[Dolcetta 2004] Dolcetta, D.; Perani, L.; Givogri, M.I.; Galbiati, F.; Orlacchio, A.; Martino, S.; Roncarolo, M.G.; Bongarzone, E. Analysis of galactocerebrosidase activity in the mouse brain by a new histological staining method (2004), J. Neurosci. Res., 77, 462-464.
[Luddi 2005] Luddi, A.; Strazza, M.; Carbone, M.; Moretti, E.; Costantino-Ceccarini, E. Galactosylceramidase deficiency causes sperm abnormalities in the mouse model of globoid cell leukodystrophy (2005), Exp. Cell Res., 304, 59-68.
[Lee 2007] Lee, W.C.; Tsoi, Y.K.; Troendle, F.J.; DeLucia, M.W.; Ahmed, Z.; Dicky, C.A.; Dickson, D.W.; Eckman, C.B. Single-dose intracerebroventricular administration of galactocerebrosidase improves survival in a mouse model of globoid cell leukodystrophy (2007), FASEB J., 21, 2520-2527.
[Zhang 2008] Zhang, X.Y.; Dinh, A.; Cronin, J.; Li, S.C.; Reiser, J. Cellular uptake and lysosomal delivery of galactocerebrosidase tagged with the HIV Tat protein transduction domain (2008), J. Neurochem., 104, 1055-1064.
[Martino 2009] Martino, S.; Tiribuzi, R.; Tortori, A.; Conti, D.; Visigalli, I.; Lattanzi, A.; Biffi, A.; Gritti, A.; Orlacchio, A. Specific determination of beta-galactocerebrosidase activity via competitive inhibition of beta-galactosidase (2009), Clin. Chem., 55, 541-548.
[Visigalli 2010] Visigalli, I.; Ungari, S.; Martino, S.; Park, H.; Cesani, M.; Gentner, B.; Sergi Sergi, L.; Orlacchio, A.; Naldini, L.; Biffi, A. The galactocerebrosidase enzyme contributes to the maintenance of a functional hematopoietic stem cell niche (2010), Blood, 116, 1857-1866.
[Deane 2011] Deane, J.E.; Graham, S.C.; Kim, N.N.; Stein, P.E.; McNair, R.; Cachon-Gonzalez, M.B.; Cox, T.M.; Read, R.J. Insights into Krabbe disease from structures of galactocerebrosidase (2011), Proc. Natl. Acad. Sci. USA, 108, 15169-15173.
[Liao 2017] Liao, H.C.; Spacil, Z.; Ghomashchi, F.; Escolar, M.L.; Kurtzberg, J.; Orsini, J.J.; Turecek, F.; Scott, C.R.; Gelb, M.H. Lymphocyte galactocerebrosidase activity by LC-MS/MS for post-newborn screening evaluation of Krabbe disease (2017), Clin. Chem., 63, 1363-1369 .
[Scott-Hewitt 2017] Scott-Hewitt, N.J.; Folts, C.J.; Hogestyn, J.M.; Piester, G.; Mayer-Proeschel, M.; Noble, M.D. Heterozygote galactocerebrosidase (GALC) mutants have reduced remyelination and impaired myelin debris clearance following demyelinating injury (2017), Hum. Mol. Genet., 26, 2825-2837 .
[Saavedra-Matiz 2016] Saavedra-Matiz, C.A.; Luzi, P.; Nichols, M.; Orsini, J.J.; Caggana, M.; Wenger, D.A. Expression of individual mutations and haplotypes in the galactocerebrosidase gene identified by the newborn screening program in New York State and in confirmed cases of Krabbes disease (2016), J. Neurosci. Res., 94, 1076-1083 .
[Jang 2016] Jang, D.S.; Ye, W.; Guimei, T.; Solomon, M.; Southall, N.; Hu, X.; Marugan, J.; Ferrer, M.; Maegawa, G.H. Cell-based high-throughput screening identifies galactocerebrosidase enhancers as potential small-molecule therapies for Krabbes disease (2016), J. Neurosci. Res., 94, 1231-1245 .
[Luddi 2016] Luddi, A.; Crifasi, L.; Capaldo, A.; Piomboni, P.; Costantino-Ceccarini, E. Suppression of galactocerebrosidase premature termination codon and rescue of galactocerebrosidase activity in twitcher cells (2016), J. Neurosci. Res., 94, 1273-1283 .